MSC-ACE2 Ameliorates Streptococcus uberis-Induced Inflammatory Injury in Mammary Epithelial Cells by Upregulating the IL-10/STAT3/SOCS3 Pathway
MSC-ACE2 Ameliorates Streptococcus uberis-Induced Inflammatory Injury in Mammary Epithelial Cells by Upregulating the IL-10/STAT3/SOCS3 Pathway. Shuping Yan, et al. Front Immunol. 2022;13:870780. PMC9167935, F9

Schematic representation of MSC-ACE2 ameliorate S. uberis-induced Inflammatory Injury in Mammary Epithelial Cells by upregulating the IL-10/STAT3/SOCS3 Pathway (Charting with BioRender.com software). Treatment of EpH4-Ev cells with S. uberis at MOI = 10 for 3 h caused EpH4-Ev cells pyroptosis, activated MAPKs/NF-κB signaling pathways, promoted the release of inflammatory factors TNF-α, IL-6, IL-Iβ, and IL-18, induced apoptosis, and disrupted the blood-milk barrier. Co-culture with MSC, MSC-GFP or MSC-ACE2 activated the IL-10/STAT3/SOCS3 signaling pathway and inhibited MAPKs/NF-κB, apoptosis, and pyroptosis pathways. Furthermore, MSC-ACE2 reversed the S. uberis-induced downregulation of Occludin, ZO-1, and Claudin-3 expression levels and promoted blood-milk barrier repair. MSC-ACE2 had a better effect than MSC alone.

Possible Homo sapiens genes, matched automatically to the figure's text: GSDMD, NLRP3, STAT3, SOCS3
